A human gene variant entry

Variations
mutations; OmimVar: 608833

Networks
Double-strand break repair (nt06506)
Telomere length regulation (nt06510)

Diseases
Dyskeratosis congenita (H00507)
Pulmonary fibrosis and/or bone marrow failure, telomere-related (H02569)

This variant is RTEL1 mutation.
KEGG variant 51750v1, Homo sapiens
Type: Loss of function
Gene: RTEL1  regulator of telomere elongation helicase 1 isoform 1

References
Vannier JB et al. RTEL1 is a replisome-associated helicase that promotes telomere and genome-wide replication. Science 342:239-42 (2013) doi:10.1126/science.1241779
Cogan JD et al. Rare variants in RTEL1 are associated with familial interstitial pneumonia. Am J Respir Crit Care Med 191:646-55 (2015) doi:10.1164/rccm.201408-1510OC
Uringa EJ et al. RTEL1: an essential helicase for telomere maintenance and the regulation of homologous recombination. Nucleic Acids Res 39:1647-55 (2011) doi:10.1093/nar/gkq1045
